2-(R)-Hydroxypropyl-CoM (cpd08335) in ModelSEED biochemistry

formula C5H11O4S2, charge -1, mass 199.0; SMILES C[C@@H](O)CSCCS(=O)(=O)[O-]; InChIKey QWNJCCLFGYAGRK-RXMQYKEDSA-M

Synonyms: (R)-2-Hydroxypropyl-CoM; (R)-2-hydroxypropyl-coenzyme M; 2-{[(2R)-2-hydroxypropyl]sulfanyl}ethane-1-sulfonate; 2-{[(2R)-2-hydroxypropyl]sulfanyl}ethanesulfonate

KEGG C11496; MetaCyc 2-R-HYDROXYPROPYL-COM; ChEBI 58458

Consumed in:
- NAD + 2-(R)-Hydroxypropyl-CoM <=> NADH + H+ + 2-Oxopropyl-CoM (rxn03959, EC 1.1.1.268)
- 2-(R)-Hydroxypropyl-CoM <=> CoM + (R)-1,2-Epoxypropane (rxn04014, EC 4.4.1.23)